adenosylcobinamide-GDP salvage from cobinamide I

Organism: Escherichia coli K-12 MG1655
Source: EcoCyc 27.1

Reaction steps:
1. cob(II)inamide + a [corrinoid adenosyltransferase] => [corrinoid adenosyltranferase]-cob(II)inamide (RXN-19342)
   part of the overall reaction 2 ATP + 2 cob(II)inamide + a reduced flavoprotein => 2 adenosylcobinamide + 2 PPPi + an oxidized flavoprotein
   enzyme: cobinamide adenosyltransferase, encoded by btuR (b1270); evidence: computational, PMID 7916712
2. a reduced flavoprotein + 2 [corrinoid adenosyltranferase]-cob(II)inamide => an oxidized flavoprotein + 2 H+ + 2 [corrinoid adenosyltranferase]-cob(I)inamide (RXN-19338; spontaneous)
   part of the overall reaction 2 ATP + 2 cob(II)inamide + a reduced flavoprotein => 2 adenosylcobinamide + 2 PPPi + an oxidized flavoprotein
   enzyme: cobinamide adenosyltransferase, encoded by btuR (b1270); evidence: computational, PMID 7916712
3. 2 ATP + 2 [corrinoid adenosyltranferase]-cob(I)inamide + 2 H+ => 2 adenosylcobinamide + 2 PPPi + 2 [corrinoid adenosyltransferase] (RXN-19343)
   part of the overall reaction 2 ATP + 2 cob(II)inamide + a reduced flavoprotein => 2 adenosylcobinamide + 2 PPPi + an oxidized flavoprotein
   enzyme: cobinamide adenosyltransferase, encoded by btuR (b1270); evidence: computational, PMID 7916712
4. adenosylcobinamide + ATP => H+ + adenosyl-cobinamide phosphate + ADP (EC 2.7.1.156; COBINAMIDEKIN-RXN)
   enzyme: cobinamide kinase, encoded by cobU (b1993); evidence: computational, PMID 7592411
5. H+ + adenosyl-cobinamide phosphate + GTP => adenosylcobinamide-GDP + diphosphate (EC 2.7.7.62; COBINPGUANYLYLTRANS-RXN)
   enzyme: cobinamide-P guanylyltransferase, encoded by cobU (b1993); evidence: computational, PMID 7592411

Genes (2): btuR, cobU

Identifier: PWY-7971
Pathway class: Adenosylcobalamin Salvage from Cobinamide
Part of: superpathway of adenosylcobalamin salvage from cobinamide I
Linked pathways: cobinamide -> import from the environment; adenosylcobinamide-GDP -> adenosylcobalamin biosynthesis from adenosylcobinamide-GDP I
